EC 3.2.1.23, beta-galactosidase (SABIO-RK enzyme)
Other names: lactozym; trilactase; beta-D-galactoside galactohydrolase; lactase (ambiguous); beta-lactosidase; maxilact; hydrolact; beta-D-lactosidase; S 2107; beta-D-galactanase; oryzatym; sumiklat
Class: Hydrolases > Glycosidases > Hydrolysing O-glycosyl compounds

Reactions measured:
- H2O + alpha-Lactose <-> D-Glucose + D-Galactose
- H2O + Galactan <-> D-Galactose + Galactan
- H2O + alpha-Lactose <-> alpha-D-Glucose + D-Galactose
- H2O + Lactose 6-phosphate <-> Phosphate + alpha-Lactose
- H2O + beta-D-Galactosyl-1,4-beta-D-glucosylceramide <-> beta-D-Galactose + Glucosylceramide
- H2O + Galactosylglycerol <-> Glycerol + Galactose
- H2O + D-Galactosyl-N-acetyl-D-galactosaminyl-(N-acetylneuraminyl)-D-galactosyl-D-glucosylceramide <-> Galactose + N-Acetyl-D-galactosaminyl-(N-acetylneuraminyl)-D-galactosyl-D-glucosylceramide
- H2O + 3-Ketolactose <-> beta-D-Glucose + 3-Keto-beta-D-galactose
- H2O + GA1 <-> D-Galactose + GA2
- H2O + p-Nitrophenyl-beta-D-galactoside <-> beta-D-Galactose + p-Nitrophenol
- H2O + o-Nitrophenyl-beta-D-galactoside <-> beta-D-Galactose + o-Nitrophenol
- H2O + o-Nitrophenyl beta-D-galactopyranoside 6-phosphate <-> D-Galactose 6-phosphate + o-Nitrophenol
- H2O + Lactose <-> D-Glucose + D-Galactose
- H2O + p-Nitrophenyl beta-D-galactopyranoside 6-phosphate <-> D-Galactose 6-phosphate + p-Nitrophenol
- H2O + Phenyl-beta-D-galactopyranoside <-> beta-D-Galactose + Phenol
- H2O + 3,4-Dinitrophenyl-beta-D-galactopyranoside <-> beta-D-Galactose + 3,4-Dinitrophenol
- H2O + m-Nitrophenyl-beta-D-galactoside <-> beta-D-Galactose + 3-Nitrophenol
- H2O + 3-Methylphenyl-beta-D-galactopyranoside <-> beta-D-Galactose + 3-Cresol
- H2O + 4-Bromophenyl-beta-D-galactopyranoside <-> beta-D-Galactose + 4-Bromophenol
- H2O + 3,5-Dinitrophenyl-beta-D-galactopyranoside <-> beta-D-Galactose + 3,5-Dinitrophenol
- H2O + Pyridyl-beta-D-galactopyranoside <-> beta-D-Galactose + Pyridine
- H2O + 4-Cyanophenyl-beta-D-galactopyranoside <-> beta-D-Galactose + 4-Cyanophenol
- H2O + 3-Bromopyridyl-beta-D-galactopyranoside <-> beta-D-Galactose + 3-Bromopyridine
- H2O + 3-Chloropyridyl-beta-D-galactopyranoside <-> beta-D-Galactose + 3-Chloropyridine
- H2O + Isoquinyl-beta-D-galactopyranoside <-> beta-D-Galactose + Isoquinoline
- H2O + 2-Naphthyl-beta-D-galactopyranoside <-> beta-D-Galactose + beta-Naphthol
- H2O + 3-Methylpyridyl-beta-D-galactopyranoside <-> beta-D-Galactose + 3-Methylpyridine
- H2O + 2,4-Dinitrothiophenyl-beta-D-galactopyranoside <-> beta-D-Galactose + 2,4-Dinitrothiophenol
- H2O + 2,4,6-Trinitrothiophenyl-beta-D-galactopyranoside <-> beta-D-Galactose + 2,4,6-Trinitrothiophenol
- H2O + 4-Bromoisoquinyl-beta-D-galactopyranoside <-> beta-D-Galactose + 4-Bromoisoquinoline
- H2O + 3,5-Dimethylpyridyl-beta-D-galactopyranoside <-> beta-D-Galactose + 3,5-Dimethylpyridine
- H2O + 2-Nitrophenyl-alpha-L-arabinopyranoside <-> alpha-L-Arabinose + o-Nitrophenol
- H2O + beta-1,3-Galactobiose <-> 2 beta-D-Galactose
- H2O + beta-1,3-Galactotriose <-> beta-D-Galactose + beta-1,3-Galactobiose
- H2O + p-Nitrophenyl-beta-D-fucopyranoside <-> beta-D-Fucose + p-Nitrophenol
- H2O + 4-Nitrophenyl-alpha-L-arabinopyranoside <-> alpha-L-Arabinose + p-Nitrophenol
- H2O + 4-Cyanophenyl-beta-D-galactoside <-> beta-D-Galactose + 4-Cyanophenol
- H2O + Allolactose <-> D-Glucose + D-Galactose
- H2O + Methyl beta-D-galactoside <-> Methanol + beta-D-Galactose
- H2O + 4-Methylumbelliferyl-beta-D-galactoside <-> beta-D-Galactose + 4-Methylumbelliferone
- H2O + o-Nitrophenyl-beta-D-glucopyranoside <-> beta-D-Glucose + o-Nitrophenol
- H2O + p-Nitrophenyl-beta-D-glucoside <-> beta-D-Glucose + p-Nitrophenol
- H2O + p-Nitrophenyl-beta-D-fucoside <-> beta-D-Fucose + p-Nitrophenol
- H2O + 4-Methylumbelliferyl-beta-D-glucoside <-> beta-D-Glucose + 4-Methylumbelliferone
- H2O + 2,3-Dinitrophenyl-beta-D-galactopyranoside <-> beta-D-Galactose + 2,3-Dinitrophenol
- H2O + 2,5-Dinitrophenyl-beta-D-galactopyranoside <-> beta-D-Galactose + 2,5-Dinitrophenol
- H2O + D-Galactosyl-N-acetyl-D-galactosaminyl-(N-acetylneuraminyl)-D-galactosyl-D-glucosylceramide <-> beta-D-Galactose + N-Acetyl-D-galactosaminyl-(N-acetylneuraminyl)-D-galactosyl-D-glucosylceramide
- H2O + Lactobionic acid <-> beta-D-Galactose + D-Gluconate
- H2O + Lactitol <-> beta-D-Galactose + D-Sorbitol
- H2O + Lactulose <-> beta-D-Galactose + D-Fructose
- H2O + Arabinogalactan <-> beta-D-Galactose + Arabinogalactan